Organism: Escherichia coli (strain UTI89 / UPEC)

Member: tRNA-cytidine(32) 2-sulfurtransferase, gene ttcA (UTI89_C1615), UniProt Q1RC21, EC 2.8.1.-
  cytidine(32) in tRNA + S-sulfanyl-L-cysteinyl-[cysteine desulfurase] + AH2 + ATP => 2-thiocytidine(32) in tRNA + L-cysteinyl-[cysteine desulfurase] + A + AMP + diphosphate + H(+) [RHEA:57048]
  Cofactors: Mg(2+), [4Fe-4S] cluster
  Location: Cytoplasm
  Function: Catalyzes the ATP-dependent 2-thiolation of cytidine in position 32 of tRNA, to form 2-thiocytidine (s(2)C32). The sulfur atoms are provided by the cysteine/cysteine desulfurase (IscS) system.
  Evidence for the pathway: by sequence model
Member: Sulfur carrier protein TusA, gene tusA (UTI89_C3986), UniProt Q1R5E9
  Location: Cytoplasm
  Function: Sulfur carrier protein involved in sulfur trafficking in the cell. Part of a sulfur-relay system required for 2-thiolation during synthesis of 2-thiouridine of the modified wobble base 5-methylaminomethyl-2-thiouridine (mnm(5)s(2)U) in tRNA. Interacts with IscS and stimulates its cysteine desulfurase activity. Accepts an activated sulfur from IscS, which is then transferred to TusD, and thus determines the direction of sulfur flow from IscS to 2-thiouridine formation. Also appears to be involved in sulfur transfer for the biosynthesis of molybdopterin.
  Evidence for the pathway: by sequence model

Pathway: tRNA modification in Escherichia coli (strain UTI89 / UPEC).
